Candidate Homo sapiens genes, from OCR of the figure and alias matching: SOD3, SOD1, SOD2

Caption: Oxidative and nitrative signals are derived from oxidative reactions with oxygen or nitrogen species, resulting in the generation of both radical and non-radical molecules. The radicals consist of superoxide (O2), hydroxyl radicals (OH), peroxyl (ROO), alkoxyl radicals (RO), and nitric oxide (NO); whereas, the non-radicals consist of hydrogen peroxide (H2O2), hypochlorous acid (HOCl), ozone (O3), aldehydes (HCOR), peroxynitrite (ONOOH), and singlet oxygen (1O2). Superoxide (O2) is the main reactive oxygen species produced by xanthine oxidase, the mitochondrial respiratory chain, and nitric oxide enzymes. Superoxide can interact directly with nitric oxide (NO) to form peroxynitrite (ONOO) or with membrane fatty acids to form lipid peroxidation products (LOOH). Superoxide can also be reduced to hydrogen peroxide (H2O2) by superoxide dismutases 1–3 (SOD1-3) or by the SOD mimetic Mn(III)-tetrakis(4-benzoic acid) porphyrin chloride (MnTBAP). Hydrogen peroxide, which is also produced by peroxisomes, or NADPH oxidases, can interact with ferric iron (Fe2+) to form the highly reactive hydroxyl radical (OH). The hydroxyl radical and peroxynitrite can both interact with membrane polyunsaturated fatty acids to form lipid peroxidation products. Hydrogen peroxide can activate autophagy through a PI3K-mediated pathway, which is inhibited by catalase. The relationship between hydrogen peroxide and autophagy can be complex, in that hydrogen peroxide can also inhibit Atg4 activity, and catalase can be degraded by autophagy. Hydroxyl radicals can induce lysosomal dysfunction and inhibit autophagy. Peroxynitrite, as well as lipid peroxidation products, such as HNE, can activate autophagy, which can be inhibited by Ebselen (a glutathione peroxidase mimetic), reduced glutathione (GSH), or N-acetyl cysteine (NAC). Peroxynitrite-induced autophagy is implicated in disruption of tight junction and decreasing VEGFR2 in endothelial cells. The effects of nitric oxide and reactive nitrogen species on autophagy are also complex. Nitric oxide can inhibit autophagy by decreasing phosphorylation of Bcl-2, decreasing Beclin initiation of autophagy, and activating of mTOR. S-nitrosocysteine has also been shown to induce fission and mitochondrial depletion. Nitric oxide also activates autophagy independent of formation of peroxynitrite.
Paper: Cellular Metabolic and Autophagic Pathways: Traffic Control by Redox Signaling. Matthew Dodson, et al. Free Radic Biol Med. ;63:207-221. PMC3729625, F5
Pathway figure: Cellular Metabolic and Autophagic Pathways: Traffic Control by Redox Signaling
